PIP4P1 (transmembrane protein 55B)
Signalling relations curated in SPIKE. Organism: Homo sapiens.

- Interacts with: ENO1 (IP) [PMID 16713569]; TBC1D5 (IP) [PMID 16713569]; UBR7 (IP) [PMID 16713569]; DRAP1 (IP) [PMID 16713569]